An enzyme

[Reaction]
- D-galactose + O2 = D-galacto-hexodialdose + H2O2

[Reactions in KEGG]
- D-Galactose + Oxygen + H2O <=> D-Galactonate + Hydrogen peroxide (R01098)
- D-Galactose + Oxygen <=> D-galacto-Hexodialdose + Hydrogen peroxide (R01099)

[Substrates]
- D-galactose; O2

[Products]
- D-galacto-hexodialdose; H2O2

[Pathways]
- Galactose metabolism (map00052)
- Metabolic pathways (map01100)

Name of this enzyme: galactose oxidase
EC 1.1.3.9
Class: Oxidoreductases > Acting on the CH-OH group of donors > With oxygen as acceptor
Systematic name: D-galactose:oxygen 6-oxidoreductase
Also called: D-galactose oxidase; beta-galactose oxidase

[Comment]
- A copper protein.

[Orthologs]
- galactose oxidase (GAOA, K04618)

[History]
- EC 1.1.3.9 created 1965

[References]
- AVIGAD G et al. The D-galactose oxidase of Polyporus circinatus. J Biol Chem 237:2736-43 (1962) PMID:13863403
